RHEA:47888: N-acetyl-alpha-neuraminosyl-(2->3)-beta-D-galactosyl-(1->3)-N-acetyl-beta-D-glucosaminyl-(1->3)-beta-D-galactosyl-(1->4)-beta-D-glucosyl-(1<->1')-N-acyl-sphing-4-enine + GDP-beta-L-fucose = N-acetyl-alpha-neuraminosyl-(2->3)-beta-D-galactosyl-(1->3)-alpha-L-fucosyl-(1->4)-[N-acetyl-beta-D-glucosaminyl-(1->3)]-beta-D-galactosyl-(1->4)-beta-D-glucosyl-(1<->1')-N-acyl-sphing-4-enine + GDP + H(+)

Participants:
- N-acetyl-alpha-neuraminosyl-(2->3)-beta-D-galactosyl-(1->3)-N-acetyl-beta-D-glucosaminyl-(1->3)-beta-D-galactosyl-(1->4)-beta-D-glucosyl-(1<->1')-N-acyl-sphing-4-enine [α-Neu5Ac-(2→3)-β-D-Gal-(1→3)-β-D-GlcNAc-(1→3)-β-D-Gal-(1→4)-β-D-Glc-(1↔1')-Cer(1−)]: CHEBI:88073; formula C56H95N3O31R, charge -1; SMILES *C(=O)N[C@@H](CO[C@@H]1O[C@H](CO)[C@@H](O[C@@H]2O[C@H](CO)[C@H](O)[C@H](O[C@@H]3O[C@H](CO)[C@@H](O)[C@H](O[C@@H]4O[C@H](CO)[C@H](O)[C@H](O[C@]5(C(=O)[O-])C[C@H](O)[C@@H](NC(C)=O)[C@H]([C@H](O)[C@H](O)CO)O5)[C@H]4O)[C@H]3NC(C)=O)[C@H]2O)[C@H](O)[C@H]1O)[C@H](O)/C=C/CCCCCCCCCCCCC
- GDP-beta-L-fucose [GDP-β-L-fucose(2−)]: CHEBI:57273; formula C16H23N5O15P2, charge -2; SMILES C[C@@H]1O[C@H](OP(=O)([O-])OP(=O)([O-])OC[C@H]2O[C@@H](n3cnc4c(=O)[nH]c(N)nc43)[C@H](O)[C@@H]2O)[C@@H](O)[C@H](O)[C@@H]1O
- N-acetyl-alpha-neuraminosyl-(2->3)-beta-D-galactosyl-(1->3)-alpha-L-fucosyl-(1->4)-[N-acetyl-beta-D-glucosaminyl-(1->3)]-beta-D-galactosyl-(1->4)-beta-D-glucosyl-(1<->1')-N-acyl-sphing-4-enine [α-Neu5Ac-(2→3)-β-D-Gal-(1→3)-[α-L-Fuc-(1→4)]-β-D-GlcNAc-(1→3)-β-D-Gal-(1→4)-β-D-Glc-(1↔1')-Cer(1−)]: CHEBI:88088; formula C62H105N3O35R, charge -1; SMILES *C(=O)N[C@@H](CO[C@@H]1O[C@H](CO)[C@@H](O[C@@H]2O[C@H](CO)[C@H](O)[C@H](O[C@@H]3O[C@H](CO)[C@@H](O[C@@H]4O[C@@H](C)[C@@H](O)[C@@H](O)[C@@H]4O)[C@H](O[C@@H]4O[C@H](CO)[C@H](O)[C@H](O[C@]5(C(=O)[O-])C[C@H](O)[C@@H](NC(C)=O)[C@H]([C@H](O)[C@H](O)CO)O5)[C@H]4O)[C@H]3NC(C)=O)[C@H]2O)[C@H](O)[C@H]1O)[C@H](O)/C=C/CCCCCCCCCCCCC
- GDP [GDP(3−)]: CHEBI:58189; formula C10H12N5O11P2, charge -3; SMILES Nc1nc2c(ncn2[C@@H]2O[C@H](COP(=O)([O-])OP(=O)([O-])[O-])[C@@H](O)[C@H]2O)c(=O)[nH]1
- H(+) [hydron]: CHEBI:15378; formula H, charge 1; SMILES [H+]
Reaction SMILES (left to right): *C(=O)N[C@@H](CO[C@@H]1O[C@H](CO)[C@@H](O[C@@H]2O[C@H](CO)[C@H](O)[C@H](O[C@@H]3O[C@H](CO)[C@@H](O)[C@H](O[C@@H]4O[C@H](CO)[C@H](O)[C@H](O[C@]5(C(=O)[O-])C[C@H](O)[C@@H](NC(C)=O)[C@]([H])([C@H](O)[C@H](O)CO)O5)[C@H]4O)[C@H]3NC(C)=O)[C@H]2O)[C@H](O)[C@H]1O)[C@H](O)/C=C/CCCCCCCCCCCCC.C[C@@H]1O[C@H](OP(=O)([O-])OP(=O)([O-])OC[C@H]2O[C@@H](N3/C=N\C4=C3N=C(N)NC4=O)[C@H](O)[C@@H]2O)[C@@H](O)[C@H](O)[C@@H]1O>>*C(=O)N[C@@H](CO[C@@H]1O[C@H](CO)[C@@H](O[C@@H]2O[C@H](CO)[C@H](O)[C@H](O[C@@H]3O[C@H](CO)[C@@H](O[C@@H]4O[C@@H](C)[C@@H](O)[C@@H](O)[C@@H]4O)[C@H](O[C@@H]4O[C@H](CO)[C@H](O)[C@H](O[C@]5(C(=O)[O-])C[C@H](O)[C@@H](NC(C)=O)[C@]([H])([C@H](O)[C@H](O)CO)O5)[C@H]4O)[C@H]3NC(C)=O)[C@H]2O)[C@H](O)[C@H]1O)[C@H](O)/C=C/CCCCCCCCCCCCC.NC1=NC2=C(N=CN2[C@@H]2O[C@H](COP(=O)([O-])OP(=O)([O-])[O-])[C@@H](O)[C@H]2O)C(=O)N1.[H+]
Status: approved, chemically balanced.
Specific form of: an alpha-Neu5Ac-(2->3)-beta-D-Gal-(1->3)-D-GlcNAc derivative + GDP-beta-L-fucose = an alpha-Neu5Ac-(2->3)-beta-D-Gal-(1->3)-[alpha-L-Fuc-(1->4)]-beta-D-GlcNAc derivative + GDP + H(+) (RHEA:62904)

Enzymes curated in Swiss-Prot (4 proteins, 4 organisms):
- Homo sapiens (Human): FUT3, 3-galactosyl-N-acetylglucosaminide 4-alpha-L-fucosyltransferase FUT3 (P21217; physiological direction left-to-right; experimental; PMID:12668675)
- Bos taurus (Bovine): FUT3, 3-galactosyl-N-acetylglucosaminide 4-alpha-L-fucosyltransferase FUT3 (Q11126; physiological direction left-to-right; by similarity)
- Pan troglodytes (Chimpanzee): FUT3, 3-galactosyl-N-acetylglucosaminide 4-alpha-L-fucosyltransferase FUT3 (O19058; physiological direction left-to-right; by similarity)
- Pongo pygmaeus (Bornean orangutan): FUT3, 3-galactosyl-N-acetylglucosaminide 4-alpha-L-fucosyltransferase FUT3 (Q8HYJ5; physiological direction left-to-right; by similarity)

Literature: PMID:12668675
